Relations of Homo sapiens TXN in PhosphoSitePlus, through Pathway Commons

TXN has its phosphorylation controlled by PRKCA [PMID 16097034, 20619274].